Electroblue, 2007 (CellML model, repository ModelEngineering/ExplorerSB)

Reproduces results as placed online by the iGEM07 Glasgow team, as at February 2007. Unit formulation here is such that the equations are dimensionally consistent.
This model is a Cellml version of the Glasgow team's award-winning entry into iGEM07. Details of their formulation and model output can be found here.
Here the Cellml aims to reproduce the original equations as faithfully as possible. As such, this is not described using 'standard parts' Cellml. At the time of writing, standard parts Cellml is under development.
Some modularity considerations have been observed. The basic architecture of the model has been broken up into four main components. One for each 'device' or promoter-to-double terminator DNA segment, and one for each 'bioenvironment' centered on a specific reaction (TFS association in one case, PYO formation from PCA in another). Degradation reactions are housed in the appropriate BioEnvironment component.
This Cellml formulation could be easily extended in at least two ways: (1) Use Cellml 1.1 functionality and place the separate components in different files via imports. (2) Tease apart the Bioenvironment components into species-specific components. At the moment, there is no reason to do this but it would make the model more extensible.

Component Device_TFgenerator
  values: alphaTF = 0.05 uM per second
  JTF = alphaTF
Component BioEnv_TFSAssociation_interface
  Jgain_TFS = 0
  Jgain_TF = JTF + JTF2
Component BioEnv_TFSAssociation
  values: TFS = 0 uM, TF = 8.6207 uM, s = 5 uM, betaTFS = 1e+06 per uM per second, kd = 4e+06 per second, deltaTFS = 0.0003851 per second, deltaTF = 0.0058 per second
  Jassociation = betaTFS * s * TF - kd * TFS
  d(TF)/dtime = -Jassociation + Jgain_TF - deltaTF * TF
  d(TFS)/dtime = Jassociation - deltaTFS * TFS + Jgain_TFS
Component Device_PhzMSgenerator
  values: gammaPhzMS = 5 uM, betaPhzMS = 0.1 uM per second, gammaTF = 4 uM, betaTF = 0.07 uM per second, feedbackOn = 1
  JTF = {betaTF * TFS / (gammaTF + TFS) if feedbackOn != 0; otherwise 0}
  JPhzMS = betaPhzMS * TFS / (gammaPhzMS + TFS)
Component BioEnv_PhzMStoPYO_interface
  Jgain_PYO = 0
  Jgain_PhzMS = JPhzMS
Component BioEnv_PhzMStoPYO
  values: PhzMS = 0 uM, PYO = 0 uM, deltaPhzMS = 8.0225e-06 per second, alphaPYO = 1.3 per second, deltaPYO = 0.58 per second
  JPYOformation = alphaPYO * PhzMS
  d(PhzMS)/dtime = Jgain_PhzMS - deltaPhzMS * PhzMS
  d(PYO)/dtime = Jgain_PYO - deltaPYO * PYO + JPYOformation